PCDHGA1: pathway-derived functional interactions
Reactome functional interaction network. Organism: Homo sapiens.

- PCDHGA1 is acted on by [catalysis, same complex, shared input] CTNNB1.
- PCDHGA1 is functionally linked, without direction, to [same complex, shared input] ACTA1, ACTA2, ACTB, ACTBL2, ACTC1, ACTG1, ACTG2, CTNNA2.
- PCDHGA1 is functionally linked, without direction, to [same complex] CTNNA1, CTNNA3, CTNNAL1.
- PCDHGA1 is functionally linked, without direction, to [shared input] CDH1, CDH10, CDH11, CDH12, CDH13, CDH15, CDH16, CDH17, CDH18, CDH19, CDH20, CDH22, CDH23, CDH24, CDH3, CDH4, CDH5, CDH6, CDH7, CDH8, CDH9, CDHR1, CDHR2, CELSR1, CELSR2, CELSR3, DCHS1, FAT1, FAT2, PCDH1, PCDH10, PCDH11X, PCDH11Y, PCDH12, PCDH15, PCDH20, PCDH7, PCDH8, PCDH9, PCDHA1, PCDHA10, PCDHA11, PCDHA12, PCDHA13, PCDHA2, PCDHA3, PCDHA4, PCDHA5, PCDHA6, PCDHA7, PCDHA8, PCDHA9, PCDHAC1, PCDHAC2, PCDHB1, PCDHB10, PCDHB11, PCDHB12, PCDHB13, PCDHB14, PCDHB15, PCDHB16, PCDHB2, PCDHB3, PCDHB4, PCDHB5, PCDHB6, PCDHB7, PCDHB8, PCDHGA10, PCDHGA11, PCDHGA12, PCDHGA2, PCDHGA3, PCDHGA5, PCDHGA6, PCDHGA7, PCDHGA8, PCDHGB1, PCDHGB2, PCDHGB4, PCDHGB6, PCDHGB7, PCDHGC3, PCDHGC4, PCDHGC5.